Reactions of EC class 5.6.1 outside named pathways (BKMS-react)

- (R)-2-hydroxyacyl-CoA dehydratase activating ATPase (EC 5.6.1.9): 2 ATP + a reduced flavodoxin + an inactive (R)-2-hydroxyacyl-CoA dehydratase + 2 H2O = 2 ADP + 2 phosphate + a flavodoxin semiquinone + an active (R)-2-hydroxyacyl-CoA dehydratase
   note: natural substrates, generic, protein
   ids: MetaCyc RXN-19894; BRENDA BR52952
- channel-conductance-controlling ATPase (EC 5.6.1.6): chloride + ATP + H2O = chloride + ADP + phosphate + H+
   note: natural substrates
   ids: MetaCyc 3.6.3.49-RXN
- myosin ATPase (EC 5.6.1.8): myosin-actin complex + ATP + H2O = myosin-actin complex + ADP + phosphate + H+
   note: natural substrates
   ids: MetaCyc 3.6.4.1-RXN
- dynein ATPase (EC 5.6.1.2): dynein-microtuble complex + ATP + H2O = dynein-microtuble complex + ADP + phosphate + H+
   note: natural substrates
   ids: MetaCyc 3.6.4.2-RXN
- microtubule-severing ATPase (EC 5.6.1.1): microtubule + ATP + H2O = alpha/beta tubulin heterodimer + ADP + phosphate + H+
   note: natural substrates
   ids: MetaCyc 3.6.4.3-RXN
- plus-end-directed kinesin ATPase (EC 5.6.1.3);  (EC 5.6.1.g): kinesin-microtubules complex + ATP + H2O = kinesin-microtubules complex + ADP + phosphate + H+
   note: natural substrates
   ids: MetaCyc 3.6.4.4-RXN,3.6.4.5-RXN
- proteasome ATPase (EC 5.6.1.5): ATP + H2O + protein = ADP + phosphate + H+ + unfolded protein
   note: natural substrates, protein
   ids: MetaCyc 3.6.4.8-RXN
- (R)-2-hydroxyacyl-CoA dehydratase activating ATPase (EC 5.6.1.9): reduced flavodoxin + inactive lactoyl-CoA dehydratase + ATP + H2O = flavodoxin semiquinone + lactoyl-CoA dehydratase + ADP + phosphate + H+
   note: natural substrates, generic, protein
   ids: MetaCyc EICOMP-RXN
- (R)-2-hydroxyacyl-CoA dehydratase activating ATPase (EC 5.6.1.9): reduced flavodoxin + inactive (R)-2-hydroxyisocaproyl-CoA dehydratase + ATP + H2O = flavodoxin semiquinone + active (R)-2-hydroxyisocaproyl-CoA dehydratase + ADP + phosphate + H+
   note: natural substrates, generic, protein
   ids: MetaCyc RXN-19890
- (R)-2-hydroxyacyl-CoA dehydratase activating ATPase (EC 5.6.1.9): reduced flavodoxin + inactive (R)-2-hydroxyglutaryl-CoA dehydratase + ATP + H2O = flavodoxin semiquinone + active (R)-2-hydroxyglutaryl-CoA dehydratase + ADP + phosphate + H+
   note: natural substrates, generic, protein
   ids: MetaCyc RXN-19891
- (R)-2-hydroxyacyl-CoA dehydratase activating ATPase (EC 5.6.1.9): reduced flavodoxin + inactive (R)-phenyllactoyl-CoA dehydratase + ATP + H2O = flavodoxin semiquinone + active (R)-phenyllactoyl-CoA dehydratase + ADP + phosphate + H+
   note: natural substrates, generic, protein
   ids: MetaCyc RXN-19892
- chaperonin ATPase (EC 5.6.1.7): unfolded protein + ATP + H2O = protein + ADP + phosphate + H+
   note: natural substrates, protein
   ids: MetaCyc RXN0-1061
- plus-end-directed kinesin ATPase (EC 5.6.1.3): GTP + H2O + a kinesin associated with a microtubule at position n = GDP + phosphate a kinesin associated with a microtubule at position n+1 (toward the plus end)
   note: natural substrates, generic
   ids: BRENDA BS444021
- proteasome ATPase (EC 5.6.1.5): CTP + H2O + polypeptide = CDP + phosphate + unfolded polypeptide
   note: natural substrates, generic, protein
   ids: BRENDA BS444029
- microtubule-severing ATPase (EC 5.6.1.1): ATP + H2O + microtubule = ADP + phosphate + alpha/beta tubulin heterodimers
   note: natural substrates, generic
   ids: BRENDA BS444243
- microtubule-severing ATPase (EC 5.6.1.1): n ATP + n H2O + a microtubule = n ADP + n phosphate + (n+1) alpha/beta tubulin heterodimers
   note: natural substrates, generic
   ids: BRENDA BR52453
- dynein ATPase (EC 5.6.1.2): ATP + H2O + a dynein associated with a microtubule at position n = ADP + phosphate + a dynein associated with a microtubule at position n-1 (toward the minus end)
   note: natural substrates, generic
   ids: BRENDA BR52612
- minus-end-directed kinesin ATPase (EC 5.6.1.4): ATP + H2O + a kinesin associated with a microtubule at position n = ADP + phosphate + a kinesin associated with a microtubule at position n-1 (toward the minus end)
   note: natural substrates, generic
   ids: BRENDA BR52614
- chaperonin ATPase (EC 5.6.1.7): ATP + H2O + a folded polypeptide = ADP + phosphate + an unfolded polypeptide
   note: natural substrates, generic
   ids: BRENDA BR52617
- myosin ATPase (EC 5.6.1.8): ATP + H2O + myosin bound to actin filament at position n = ADP + phosphate + myosin bound to actin filament at position n+1
   note: natural substrates, generic
   ids: BRENDA BR52618
- channel-conductance-controlling ATPase (EC 5.6.1.6): ATP + H2O + closed Cl- channel = ADP + phosphate + open Cl- channel
   note: natural substrates, generic
   ids: BRENDA BR52616
- proteasome ATPase (EC 5.6.1.5): ATP + H2O + polypeptide = ADP + phosphate + unfolded polypeptide
   note: natural substrates, generic, protein
   ids: BRENDA BR52615
- plus-end-directed kinesin ATPase (EC 5.6.1.3): ATP + H2O + a kinesin associated with a microtubule at position n = ADP + phosphate + a kinesin associated with a microtubule at position n+1 (toward the plus end)
   note: natural substrates, generic
   ids: BRENDA BS444022
- channel-conductance-controlling ATPase (EC 5.6.1.6): ATP + H2O + closed I- channel = ADP + phosphate + open I- channel
   note: natural substrates, generic
   ids: BRENDA BS446125
- chaperonin ATPase (EC 5.6.1.7): ADP + phosphate + unfolded actin = ATP + H2O + folded actin
   note: natural substrates
   ids: BRENDA BS446096
- chaperonin ATPase (EC 5.6.1.7): ADP + phosphate + unfolded tubulin = ATP + H2O + folded tubulin
   note: natural substrates
   ids: BRENDA BS446097
- (R)-2-hydroxyacyl-CoA dehydratase activating ATPase (EC 5.6.1.9): 2 ATP + a reduced flavodoxin + inactive 2-hydroxyglutaryl-CoA dehydratase + 2 H2O = 2 ADP + 2 phosphate + a flavodoxin semiquinone + active 2-hydroxyglutaryl-CoA dehydratase
   note: natural substrates, generic
   ids: BRENDA BS448370
- plus-end-directed kinesin ATPase (EC 5.6.1.3): ATP + H2O + a kinesin associated with a microtubule at position n = ADP + phosphate a kinesin associated with a microtubule at position n+1 (toward the plus end)
   note: natural substrates, generic
   ids: BRENDA BR52613
- chaperonin ATPase (EC 5.6.1.7): ADP + H2O + a folded polypeptide = AMP + phosphate + an unfolded polypeptide
   note: natural substrates, generic
   ids: BRENDA BS444037